SynGO synapse annotation of Ptk2b
Organism: Rattus norvegicus
Type: Gene Ontology causal activity model
Rationale: [Fig.2: "Stimulation of Pyk2 binding to PSD-95 and Pyk2 autophosphorylation in intact neurons"] [Fig.3: "Ca2+/calmodulin stimulates PSD-95 binding to Pyk2"] [Fig.4: "Stimulation-induced synaptic clustering of Pyk2 in hippocampal neurons"] [Fig.5: "NMDA-induced Pyk2-GFP clustering occurs postsynaptically and independently of Pyk2 kinase activity"] [Fig.6: "Overexpression of the PSD-95 SH3 domain inhibits NMDA-induced Pyk2 clustering and Pyk2 autophosphorylation"] Fig.7: "Interfering with the PSD-95-Pyk2 interaction prevents induction of LTP". Experimental description: - "Primary hippocampal cultures were prepared as described previously (Lim et al., 2003; Chen et al., 2008). Briefly, hippocampi from embryonic day 18 Harlan Sprague Dawley rats ..." - Species of the overexpressed Ptk2B, FAK2, Pyk2 is rat (derived from blast analysis of primer sequences CATCATGGATCC-CGCTTTACGGAGCTTGTGTGCAGTCTC and GAGGAATTC-TCACCTGTCCAAGTTGGCTGTAGGCTGGAT)

Annotated activities:
1. activity of Ptk2b [cell-based assay, confocal microscopy, direct assay, immunodetection assay, over expression analysis: PMID 20071509]
   part of: postsynaptic modulation of chemical synaptic transmission (occurs in Schaffer collateral - CA1 synapse) [PMID 20071509]

Gene products: Ptk2b